Reaction: (9Z)-octadecenoate + H(+) + 2-Acyl-sn-glycero-3-phosphoglycerol (n-C18:1) = Phosphatidylglycerol (dioctadec-11-enoyl, n-C18:1) + H2O
Mass and charge balanced.
Compounds:
- (9Z)-octadecenoate (MNXM1364393; chebi:30823), C18H33O2, charge -1, SMILES CCCCCCCC/C=C\CCCCCCCC(=O)[O-]
- H(+) (MNXM1; mnx:PROTON), H, charge 1, SMILES [H+]
- 2-Acyl-sn-glycero-3-phosphoglycerol (n-C18:1) (MNXM3455; biggM:2agpg181), C24H46O9P, charge -1, SMILES CCCCCCC=CCCCCCCCCCC(=O)OCC(O)COP(=O)([O-])OCC(O)CO
- Phosphatidylglycerol (dioctadec-11-enoyl, n-C18:1) (MNXM731815; biggM:pg181), C42H78O10P, charge -1, SMILES CCCCCCC=CCCCCCCCCCC(=O)OCC(COP(=O)([O-])OCC(O)CO)OC(=O)CCCCCCCCCC=CCCCCCC
- H2O (WATER; mnx:WATER), H2O, charge 0, SMILES [H]O[H]

The same reaction in each source database:
- BiGG: 2-Acyl-sn-glycero-3-phosphoglycerol (n-C18:1) + H+ + Octadecenoate (n-C18:1) = H2O H2O + Phosphatidylglycerol (dioctadec-11-enoyl, n-C18:1)
- VMH: Water + Phosphatidylglycerol (dioctadec-11-enoyl, n-C18:1) => h + octadecenoate (n-C18:1) + 2-Acyl-sn-glycero-3-phosphoglycerol (n-C18:1)

Names: Phospholipase A1 (phosphatidylglycerol, n-C18:1) (periplasm)

Source identifiers: BiGG PLIPA1G181pp, VMH PLIPA1G181
MetaNetX MNXR102987
